Reaction: G13202 + alpha-Glc-DAG <=> G13203 + di-trans,poly-cis-Undecaprenyl diphosphate
KEGG reaction R12905

Equation
G13202 + alpha-Glc-DAG <=> G13203 + di-trans,poly-cis-Undecaprenyl diphosphate

Compounds
di-trans,poly-cis-Undecaprenyl diphosphate (C04574, C55H92O7P2)

Pathways
Teichoic acid biosynthesis (map00552)

Orthologs
lipoteichoic acid ligase (tacL, K25660)
